A pathway in Danio rerio.

Interactions (the order is not curated; it follows the arrows of the diagram):
1. MA is linked to egfr (egfra)
2. plcg1 is linked to egfr (egfra)
3. cav2 -> NCK1
4. cav2 -> rasa1 (rasa1a)
5. DOK2 -> rasa1 (rasa1a)
6. htt -> LOC793823 (hip1)
7. HRAS (hrasa) -> raf1 (raf1a)
8. raf1 (raf1a) -> raf1 (raf1a) (dashed line)
9. SH3KBP1 -> sh3gl2 (sh3gl2a)
10. SH3KBP1 is linked to LOC100008005
11. SH3KBP1 -> DDEF1 (asap3)
12. crk -> SOS1
13. cblb -> egfr (egfra)
14. cblb -> plcg1
15. EPN1 (epn1a) -> si:dkeyp-192m14.7 (eps15l1a)
16. ptpn6 -> LOC556726 (ctnnd1)
17. ptpn6 -> ptpn6
18. LOC559119 (tnk2b) -> cdc42l
19. LOC559119 (tnk2b) -> LOC557201 (mcf2a)
20. grb2 (grb2b) -> LOC564899 (map3k1)
21. LOC564899 (map3k1) -> map2k1
22. map2k1 -> map2k1
23. map2k1 -> mapk14a
24. ptpn11 (ptpn11a) -> pxn (pxna)
25. gab1 -> gab1 (dashed line)
26. gab1 -> ptpn11 (ptpn11a)
27. stat3 -> ptk2bb
28. stat1a -> stat3
29. im:7150469 (pik3c2b) -> ptpn11 (ptpn11a)
30. im:7150469 (pik3c2b) -> LOC557176 (pik3r1)
31. stat3 -> NDUFA13
32. stat3 -> stat3 (dashed line)
33. stat1a -> stat1a (dashed line)
34. stat1a -> stat1a
35. ripk1l -> MAP3K14
36. map3k3 -> map3k3
37. STAT5A -> STAT5A (dashed line)
38. pld2 -> stxbp1 (stxbp1a)
39. LOC558321 (map3k2) -> LOC558321 (map3k2) (dashed line)
40. PLD1 -> stxbp1 (stxbp1a)
41. mapk7 -> cx43 (gja1b)
42. mapk7 -> YWHAB
43. mapk7 -> LOC100007590
44. LOC100007590 -> mapk7
45. CY -> stat3
46. CY -> NU
47. D -> dusp1
48. dusp1 -> dusp1 (dashed line)
49. LOC560913 (map2k7) -> zgc:172209 (mapk8a)
50. mapk1 -> casp9
51. mapk3 is linked to gab1
52. mapk3 -> mapk14a
53. LOC792354 is linked to stat1a
54. LOC792354 -> FOXO1A
55. MA -> mapk1
56. smad2 -> smad2 (dashed line)
57. smad3b -> smad3b (dashed line)
58. rps6ka3b -> rps6ka3b (dashed line)
59. APPL -> rbb4l (rbbp7)
60. APPL -> APPL (dashed line)
61. appl2 -> mta2
62. MA -> LOC567895 (elk1)
63. jund -> fos (fosab)
64. jun is linked to jund
65. jun -> sp1
66. KLF11 -> SIN3A
67. tgif1 -> hdac1
68. PM -> EN
69. PM -> CY
70. CY -> PM
71. LOC562134 (usp6nl) -> RAB5A (rab5aa)
72. zgc:76867 (ralbp1) -> si:dkey-217m5.1 (reps1)
73. zgc:76867 (ralbp1) -> REPS2
74. zgc:76867 (ralbp1) -> ralb (ralba)
75. ARF4 -> ARF4 (dashed line)
76. spry2 -> PLSCR1
77. plcg2 -> plcg2 (dashed line)
78. LOC100149498 (prkcaa) -> LOC100149498 (prkcaa) (dashed line)
79. LOC100149498 (prkcaa) -> pld2
80. LOC100149498 (prkcaa) -> PLD1
81. prkcb1 (prkcbb) -> pbp (pebp1)
82. LOC100003514 (prkcg) -> pbp (pebp1)
83. STAT2 -> STAT2 (dashed line)
84. wu:fc83c01 (map3k4) -> rac1 (rac1a)
85. wu:fc83c01 (map3k4) -> cdc42l
86. PM -> NU
87. elf3 -> elf3 (dashed line)
88. EEF1A1 -> EEF1A1 (dashed line)
89. EEF1A1 -> znf259 (zpr1)
90. znf259 (zpr1) -> znf259 (zpr1) (dashed line)
91. NU -> CY
92. hat1 -> HIST3H3
93. zgc:172250 (map2k2b) -> zgc:172250 (map2k2b)

Also drawn, without a connecting line: pik3r3 (pik3r3b); LOC561737 (pik3ca); wu:fb92a07 (pik3cb); pik3cd; zgc:77033 (pik3cg)

Genes and proteins (160): pik3cg, inppl1a, usp6nl, cdc42l, htt, cblb, pak1, stxbp1a, hat1, crkl, jak2b, mapk1, LOC792354, mta2, prkcbb, snrpd2, rbbp7, map3k3, pik3r3b, camk2a, krt17, git1, cbl, sos2, vav3b, krt18a.1, gab1, foxo1a, pik3cb, sp1, dnm2a, mapk8a, asap3, spry2, egfra, shc1, plcg1, dok2, eps15, sh3gl2a, tnip1, rps6ka5, elf3, ptpn6, map3k2, sh3bgrl, ralbp1, ndufa13, tgif1, prkcz, pld2, stat2, elk1, bcar1, jund, nras, eps8a, smad3b, rps6ka3b, appl2, egf, hip1, grb2b, prkcaa, LOC100149671, errfi1a, epn1a, map3k4, pik3c2b, araf, src, zpr1, plcg2, sh2d3ca, stat1a, casp9, prkcg, jak1, dusp1, reps1, rps6ka3a, ap2a1, CH211-125M10.3, pik3r2, grb10b, hrasa, prkar1ab, smad2, stat3, reps2, pitpnaa, rps6ka2, mapk14a, kras, grb7, wnk1b, map2k5, gab2, pik3cd, sos1, fosab, rac1a, ptpn5, sh3gl3a, jun, rasa1a, cblc, mapk3, map2k2b, ptpn12, ripk1l, pkn2a, raf1a, csk, abi1b, socs1a, creb1a, ptpn11a, shoc2, map2k7, map2k1, ceacam1, pebp1, elk4, stat5a, rab5aa, ptk2bb, cav2, LOC100008005, sh3kbp1, LOC100151336, atf1, prkci, gja1b, hdac1, nck2b, vav2, map3k1, mcf2a, LOC100007590, stat5b, pik3r1, pik3ca, vav1, cebpa, ctnnd1, ralba, cebpb, pxna, tnk2b, cav1, prkd1, eps15l1a, crk, rgs5b, ralgdsa, si:dkey-222f2.1, mapk7, krt8, wasla

Pathway name: EGFR1 signaling pathway
Danio rerio pathway, WikiPathways WP1323
This pathway was inferred from Homo sapiens pathway WP437(r21600)] with a 76% conversion rate.
Classified as: epidermal growth factor/neuregulin signaling pathway

The androgen receptor is a member of the nuclear receptor family of ligand activated transcription factors. These receptors bind to steroid hormones, thyroid hormone, retinoids and vitamin D among others, dimerize and bind to DNA. Its ligands include testosterone, dehydroepiandrosterone and androstenedione. Stimulation of the receptor activates the SMAD signaling module.

Source: NetPath

Diagram labels: Accession Number : NetPath 4; cellmap:4; Receptor; Ligand; Molecule in the pathway; Proteins in a complex interaction; Enzyme complex; (Protein-protein interaction); Reaction through unknown mechanisms/molecules; Autophosphorylation; Autodephosphorylation; Acetylation; Deacetylation; Glycosylation; Methylation; Demethylation; Palmitoylation; Phosphorylation; Dephosphorylation; Proteolytic cleavage; Sumoylation; Desumoylation; Ubiquitination; Deubiquitination; Activation; Inhibition; Recruitment; Control; Translocation; Cytoplasm; Extracellular; Endosome; Endoplasmic reticulum; Golgi apparatus; Mitochondrion; Nucleus; Plasma membrane
References:
- Hornberg JJ et al. (2005) Control of MAPK signalling: from complexity to what really matters. Oncogene. PMID 16007170